Organism: Homo sapiens

Regulation collected from pathway and interaction resources:
- MRAS (Ras-related protein M-Ras) activates (majority of sources) or inhibits [this gene product] [HPRD, KEGG; PMID 10934204]
- Signalling regulators without a cited paper, each inhibits [this gene product]: RRAS2 [KEGG]
- FOXP3 (Forkhead box protein P3) regulates transcription of [this gene product] [HTRIdb; PMID 20554955]

Intercellular roles and location: intracellular

Target: RAPGEF5
Identifier: Q92565
Protein name: Rap guanine nucleotide exchange factor 5